MNXR190756: Production of octanoylcarnitine

Reaction: octanoyl-CoA + (R)-carnitine = CoA + O-octanoyl-(R)-carnitine
Mass and charge balanced.
Compounds:
- octanoyl-CoA (MNXM1093479; chebi:57386), C29H46N7O17P3S, charge -4, SMILES CCCCCCCC(=O)SCCNC(=O)CCNC(=O)[C@H](O)C(C)(C)COP(=O)([O-])OP(=O)([O-])OC[C@H]1O[C@@H](N2C=NC3=C2N=CN=C3N)[C@H](O)[C@@H]1OP(=O)([O-])[O-]
- (R)-carnitine (MNXM1105737; chebi:16347), C7H15NO3, charge 0, SMILES C[N+](C)(C)C[C@H](O)CC(=O)[O-]
- CoA (MNXM727276; chebi:57287), C21H32N7O16P3S, charge -4, SMILES CC(C)(COP(=O)([O-])OP(=O)([O-])OC[C@H]1O[C@@H](N2C=NC3=C2N=CN=C3N)[C@H](O)[C@@H]1OP(=O)([O-])[O-])[C@@H](O)C(=O)NCCC(=O)NCCS
- O-octanoyl-(R)-carnitine (MNXM730472; chebi:18102), C15H29NO4, charge 0, SMILES CCCCCCCC(=O)O[C@H](CC(=O)[O-])C[N+](C)(C)C
EC numbers: 2.3.1.137 (carnitine O-octanoyltransferase); 2.3.1.7 (carnitine O-acetyltransferase)

The same reaction in each source database:
- BiGG C80CPT1 (Production of octanoylcarnitine): Coenzyme A + Octanoyl carnitine = L-Carnitine + Octanoyl-CoA (n-C8:0CoA)
- BiGG r0636 (Octanoyl-CoA:L-carnitine O-octanoyltransferase): L-Carnitine + Octanoyl-CoA (n-C8:0CoA) = Coenzyme A + Octanoyl carnitine
- BiGG r0637 (Octanoyl-CoA:L-carnitine O-octanoyltransferase): Coenzyme A + Octanoyl carnitine = L-Carnitine + Octanoyl-CoA (n-C8:0CoA)
- KEGG R03779 (octanoyl-CoA:L-carnitine O-octanoyltransferase): Octanoyl-CoA + L-Carnitine <=> CoA + L-Octanoylcarnitine
- MetaCyc CARNITINE-O-OCTANOYLTRANSFERASE-RXN: octanoyl-CoA + L-carnitine => O-octanoyl-L-carnitine + coenzyme A
- Rhea 17177: octanoyl-CoA + (R)-carnitine = O-octanoyl-(R)-carnitine + CoA
- SABIO-RK 3538: L-Carnitine + Octanoyl-CoA = Coenzyme A + L-Octanoylcarnitine
- ModelSEED rxn02681 (Octanoyl-CoA:L-carnitine O-octanoyltransferase; R03779; carnitine O-octanoyltransferase; carnitine medium-chain acyltransferase; easily solubilized carnitine palmitoyltransferase; medium-chain/long-chain carnitine acyltransferase; octanoyl-CoA:L-carnitine O-octanoyltransferase; overt carnitine palmitoyltransferase): Carnitine + Octanoyl-CoA = CoA + L-Octanoylcarnitine
